PJA2 (praja ring finger 2)
Signalling relations curated in SPIKE. Organism: Homo sapiens.

- Upstream: ATM regulates (effect not stated) PJA2 by phosphorylation [Matsuoka 2007, PMID 17525332]
- Interacts with: ZMYND10 (Y2H) [PMID 19690564]; UBE2L6 (Y2H) [PMID 19690564]; UBE2J1 (Y2H) [PMID 19690564]; MAGED1 (IP) [PMID 16713569]; UBE2D4 (Y2H) [PMID 19690564]; UBE2D2 (Y2H) [PMID 19690564]; UBE2D3 (Y2H) [PMID 19690564]; UBE2D1 (Y2H) [PMID 19690564]